EC 4.1.1.65: phosphatidylserine decarboxylase (BRENDA) (part 3 of 3)
Reaction: phosphatidyl-L-serine = phosphatidylethanolamine + CO2

Protein in Chlamydia trachomatis: psd (P0CD79) [Soupene 2017]
Substrates and products in Chlamydia trachomatis: Phosphatidyl-L-serine -> Phosphatidylethanolamine + CO2 [Soupene 2017]
Function in Chlamydia trachomatis: physiological function (enzyme is responsible for remodeling of human phosphatidylserine to bacterial phosphatidylethanolamine in human pathogen Chlamydia trachomatis) [Soupene 2017]
Cloning in Chlamydia trachomatis: expression in Escherichia coli [Soupene 2017]
Names used in Chlamydia trachomatis: CT699 [Soupene 2017]

Protein in Cereibacter sphaeroides: studied in [Cain 1984]
Substrates and products in Cereibacter sphaeroides: Phosphatidyl-L-serine -> Phosphatidylethanolamine + CO2 [Cain 1984]
Localisation in Cereibacter sphaeroides: membrane (not tightly bound) [Cain 1984]
Source tissue in Cereibacter sphaeroides: cell culture (chemoheterotrophically and phototrophically grown) [Cain 1984]

Protein in Mammalia: studied in [Voelker 1997]
Natural substrates and products in Mammalia: phosphatidyl-L-serine -> ? (important enzyme in the synthesis of phosphatidylethanolamine) [Voelker 1997]
Substrates and products in Mammalia: Phosphatidyl-L-serine -> Phosphatidylethanolamine + CO2 [Voelker 1997]
Post-translational modification in Mammalia: proteolytic modification (the proenzyme is sequentially processed from a size of 46000 Da to 34000 Da. Sequential removal of the mitochondrial targeting and inner membrane sorting sequence, followed by formation of the alpha and beta subunits. The final step in maturation is proposed to be cleavage and concerted prosthetic group attachment to the alpha subunit) [Voelker 1997]

Protein in Vibrio cholerae serotype O1: studied in [Thanawastien 2009]
Substrates and products in Vibrio cholerae serotype O1: Phosphatidyl-L-serine -> Phosphatidylethanolamine + CO2 [Thanawastien 2009]
Function in Vibrio cholerae serotype O1: physiological function (phosphatidylserine decarboxylase is a Toll-like receptor 4 agonist, phosphatidylserine decarboxylase in concentrations as low as 100 ng/ml stimulates RAW264.7 murine macrophage cells and primary peritoneal macrophage cells to secrete tissue necrosis factor alpha and interleukin-6, respectively. PSD induces the production of interleukin-6, in part, via its enzymatic activity) [Thanawastien 2009]
Names used in Vibrio cholerae serotype O1: PSD [Thanawastien 2009]

Protein in Klebsiella aerogenes / Micrococcus cerificans / Serratia marcescens: studied in [Dutt 1977]
Substrates and products in Klebsiella aerogenes / Micrococcus cerificans / Serratia marcescens: Phosphatidyl-L-serine -> Phosphatidylethanolamine + CO2 [Dutt 1977]
Localisation in Klebsiella aerogenes / Micrococcus cerificans / Serratia marcescens: cell envelope [Dutt 1977]

Protein in Desulfovibrio vulgaris: studied in [Silber 1981]
Substrates and products in Desulfovibrio vulgaris: Phosphatidyl-L-serine -> Phosphatidylethanolamine + CO2 [Silber 1981]

Protein in Megasphaera elsdenii: barley detectable [Silber 1981]
Substrates and products in Megasphaera elsdenii: Phosphatidyl-L-serine -> Phosphatidylethanolamine + CO2 [Silber 1981]

Protein in Veillonella parvula: low activity [Silber 1981]
Substrates and products in Veillonella parvula: Phosphatidyl-L-serine -> Phosphatidylethanolamine + CO2 [Silber 1981]

Protein in Caenorhabditis elegans: studied in [Voelker 1997]
Substrates and products in Caenorhabditis elegans: Phosphatidyl-L-serine -> Phosphatidylethanolamine + CO2 [Voelker 1997]

Protein in Solanum lycopersicum: studied in [Rontein 2003]
Variants in Solanum lycopersicum: enzyme cDNA lacking the targeting sequence and a chimeric construct in which the targeting and sorting sequences were replaced by those from yeast PSD1, both complemented the ethanolamine requirement of a yeast psd1 psd2 mutant, enzyme activity is detected in mitochondria of the complemented cells [Rontein 2003]

Protein in Solanum tuberosum: studied in [Rontein 2003]
Localisation in Solanum tuberosum: mitochondrion (membrane of mitochondria) [Rontein 2003]

Protein in Bacillus subtilis: studied in [Nishibori 2005]
Localisation in Bacillus subtilis: membrane (septal) [Nishibori 2005]

Protein in Saccharomyces cerevisiae FY1679: studied in [Schuiki 2010]
Substrates and products in Saccharomyces cerevisiae FY1679: Phosphatidyl-L-serine -> Phosphatidylethanolamine + CO2 [Schuiki 2010]

Protein in Schizosaccharomyces pombe SP870: studied in [Luo 2009]
Substrates and products in Schizosaccharomyces pombe SP870: Phosphatidyl-L-serine -> Phosphatidylethanolamine + CO2 [Luo 2009]

Protein in Komagataella pastoris GS115: studied in [Wriessnegger 2009]
Substrates and products in Komagataella pastoris GS115: Phosphatidyl-L-serine -> Phosphatidylethanolamine + CO2 [Wriessnegger 2009]

Protein in Saccharomyces cerevisiae BY4741: studied in [Muthukumar 2013, Horvath 2012]
Natural substrates and products in Saccharomyces cerevisiae BY4741: Phosphatidyl-L-serine -> Phosphatidylethanolamine + CO2 [Muthukumar 2013, Horvath 2012]

Protein in Toxoplasma gondii TaTi: studied in [Gupta 2012]
Natural substrates and products in Toxoplasma gondii TaTi: Phosphatidyl-L-serine -> Phosphatidylethanolamine + CO2 (liposomal phosphatidyl-L-serine) [Gupta 2012]

Protein in Saccharomyces cerevisiae BY4742: studied in [Gsell 2013]
Natural substrates and products in Saccharomyces cerevisiae BY4742: Phosphatidyl-L-serine -> Phosphatidylethanolamine + CO2 [Gsell 2013]

Protein in Chlamydia trachomatis serovar D: psd (P0CD79) [Soupene 2017]
Substrates and products in Chlamydia trachomatis serovar D: Phosphatidyl-L-serine -> Phosphatidylethanolamine + CO2 [Soupene 2017]

Protein in Candida albicans ATCC MYA-2876: PSD1 (Q5ABC5), PSD2 (Q5AK66) [Khandelwal 2018]

Protein in Plasmodium knowlesi H: PKH_072580 (B3L2V1) [Choi 2015, Choi 2018]

Protein in Trypanosoma brucei 927/4 GUTat10.1: Tb09.211.1610 (Q38DZ5) [Farine 2017]

References:
[Dutt 1977] Dutt, A.; Dowhan, W. Intracellular distribution of enzymes of phospholipid metabolism in several gram-negative bacteria (1977), J. Bacteriol., 132, 159-165.
[Silber 1981] Silber, P.; Borie, R.P.; Mikowski, E.J.; Goldfine, H. Phospholipid biosynthesis in some anaerobic bacteria (1981), J. Bacteriol., 147, 57-61.
[Cain 1984] Cain, B.D.; Donohue, T.J.; Shepherd, W.D.; Kaplan, S. Localization of phospholipid biosynthetic enzyme activities in cell-free fractions derived from Rhodopseudomonas sphaeroides (1984), J. Biol. Chem., 259, 942-948.
[Voelker 1997] Voelker, D.R. Phosphatidylserine decarboxylase (1997), Biochim. Biophys. Acta, 1348, 236-244.
[Rontein 2003] Rontein, D.; Wu, W.I.; Voelker, D.R.; Hanson, A.D. Mitochondrial phosphatidylserine decarboxylase from higher plants. Functional complementation in yeast, localization in plants, and overexpression in Arabidopsis (2003), Plant Physiol., 132, 1678-1687.
[Nishibori 2005] Nishibori, A.; Kusaka, J.; Hara, H.; Umeda, M.; Matsumoto, K. Phosphatidylethanolamine domains and localization of phospholipid synthases in Bacillus subtilis membranes (2005), J. Bacteriol., 187, 2163-2174.
[Schuiki 2010] Schuiki, I.; Schnabl, M.; Czabany, T.; Hrastnik, C.; Daum, G. Phosphatidylethanolamine synthesized by four different pathways is supplied to the plasma membrane of the yeast Saccharomyces cerevisiae (2010), Biochim. Biophys. Acta, 1801, 480-486.
[Luo 2009] Luo, J.; Matsuo, Y.; Gulis, G.; Hinz, H.; Patton-Vogt, J.; Marcus, S. Phosphatidylethanolamine is required for normal cell morphology and cytokinesis in the fission yeast Schizosaccharomyces pombe (2009), Eukaryot. Cell, 8, 790-799.
[Wriessnegger 2009] Wriessnegger, T.; Sunga, A.J.; Cregg, J.M.; Daum, G. Identification of phosphatidylserine decarboxylases 1 and 2 from Pichia pastoris (2009), FEMS Yeast Res., 9, 911-922.
[Thanawastien 2009] Thanawastien, A.; Montor, W.R.; Labaer, J.; Mekalanos, J.J.; Yoon, S.S. Vibrio cholerae proteome-wide screen for immunostimulatory proteins identifies phosphatidylserine decarboxylase as a novel Toll-like receptor 4 agonist (2009), PLoS Pathog., 5, e1000556.
[Muthukumar 2013] Muthukumar, K.; Nachiappan, V. Phosphatidylethanolamine from phosphatidylserine decarboxylase2 is essential for autophagy under cadmium stress in Saccharomyces cerevisiae (2013), Cell Biochem. Biophys., 67, 1353-1363.
[Gupta 2012] Gupta, N.; Hartmann, A.; Lucius, R.; Voelker, D.R. The obligate intracellular parasite Toxoplasma gondii secretes a soluble phosphatidylserine decarboxylase (2012), J. Biol. Chem., 287, 22938-22947.
[Horvath 2012] Horvath, S.E.; Boettinger, L.; Voegtle, F.N.; Wiedemann, N.; Meisinger, C.; Becker, T.; Daum, G. Processing and topology of the yeast mitochondrial phosphatidylserine decarboxylase 1 (2012), J. Biol. Chem., 287, 36744-36755.
[Gsell 2013] Gsell, M.; Mascher, G.; Schuiki, I.; Ploier, B.; Hrastnik, C.; Daum, G. Transcriptional response to deletion of the phosphatidylserine decarboxylase Psd1p in the yeast Saccharomyces cerevisiae (2013), PLoS ONE, 8, e77380.
[Soupene 2017] Soupene, E.; Kuypers, F.A. Phosphatidylserine decarboxylase CT699, lysophospholipid acyltransferase CT775, and acyl-ACP synthase CT776 provide membrane lipid diversity to Chlamydia trachomatis (2017), Sci. Rep., 7, 15767 .
[Khandelwal 2018] Khandelwal, N.; Sarkar, P.; Gaur, N.; Chattopadhyay, A.; Prasad, R. Phosphatidylserine decarboxylase governs plasma membrane fluidity and impacts drug susceptibilities of Candida albicans cells (2018), Biochim. Biophys. Acta, 1860, 2308-2319 .
[Choi 2015] Choi, J.Y.; Duraisingh, M.T.; Marti, M.; Ben Mamoun, C.; Voelker, D.R. From protease to decarboxylase the molecular metamorphosis of phosphatidylserine decarboxylase (2015), J. Biol. Chem., 290, 10972-10980 .
[Choi 2018] Choi, J.Y.; Surovtseva, Y.V.; Van Sickle, S.M.; Kumpf, J.; Bunz, U.H.F.; Ben Mamoun, C.; Voelker, D.R. A novel fluorescence assay for measuring phosphatidylserine decarboxylase catalysis (2018), J. Biol. Chem., 293, 1493-1503 .
[Farine 2017] Farine, L.; Jelk, J.; Choi, J.Y.; Voelker, D.R.; Nunes, J.; Smith, T.K.; Buetikofer, P. Phosphatidylserine synthase 2 and phosphatidylserine decarboxylase are essential for aminophospholipid synthesis in Trypanosoma brucei (2017), Mol. Microbiol., 104, 412-427 .